The typical plant signaling pathways for 3 phytohormones with the observed up- and down-regulation upon desiccation stress in K
Desiccation tolerance in the streptophyte green alga Klebsormidium: The role of phytohormones. A Holzinger, et al. Commun Integr Biol. 2015 Jul-Aug;8(4):e1059978. PMC4594257, F1

The typical plant signaling pathways for 3 phytohormones with the observed up- and down-regulation upon desiccation stress in K. crenulatum mapped onto the pathway. The observed up- and downregulation for the 3 pathways is different (up-or down-regulation, fold change in expression level). While these changes are interesting themselves, they do not represent direct evidence for phytohormone signaling in response to desiccation stress. Most interesting in this respect is the observed up-regulation of the single putative ortholog of type A ARR response regulators, which expression is under direct control of the cytokinin signaling pathway, suggesting that desiccation leads indeed to an activation of cytokinin signaling pathway in Klebsormidium crenulatum.
